Reduced-2Fe-2S-Ferredoxins (cpd28063) in ModelSEED biochemistry

formula Fe2R8S2, charge 5; SMILES *[*][Fe+2]1([*]*)[S][Fe+3]([*]*)([*]*)[S]1

Synonyms: a reduced [2Fe-2S] ferredoxin

MetaCyc Reduced-2Fe-2S-Ferredoxins

Consumed in:
- NAD + H+ + 2 Reduced-2Fe-2S-Ferredoxins <=> NADH + 2 Oxidized-2Fe-2S-Ferredoxins (rxn19700, EC 1.18.1.3)
- 2 S-Adenosyl-L-methionine + Octanoylated-Gcv-H + 2 Reduced-2Fe-2S-Ferredoxins + 2 Sulfurated-Sulfur-Acceptors <=> 2 L-Methionine + 2 H+ + 2 5'-Deoxyadenosine + 2 Oxidized-2Fe-2S-Ferredoxins + PROTEIN-LIPOYLLYSINE + 2 Unsulfurated-Sulfur-Acceptors (rxn41513, EC 2.8.1.8)
- 2 S-Adenosyl-L-methionine + 2 Reduced-2Fe-2S-Ferredoxins + 2 Sulfurated-Sulfur-Acceptors + a-pyruvate-dehydrogenase-E2-protein-Nsup <=> 2 L-Methionine + 2 H+ + 2 5'-Deoxyadenosine + 2 Oxidized-2Fe-2S-Ferredoxins + Pyruvate-dehydrogenase-lipoate + 2 Unsulfurated-Sulfur-Acceptors (rxn42726)
- S-Adenosyl-L-methionine + Dethiobiotin + 2 Reduced-2Fe-2S-Ferredoxins + Sulfurated-Sulfur-Acceptors <=> L-Methionine + 5'-Deoxyadenosine + 9-mercaptodesthiobiotin + 2 Oxidized-2Fe-2S-Ferredoxins + Unsulfurated-Sulfur-Acceptors (rxn42847)
- 2 S-Adenosyl-L-methionine + 16S-rRNA-adenine1408 + 2 Reduced-2Fe-2S-Ferredoxins <=> S-Adenosyl-homocysteine + L-Methionine + 5'-Deoxyadenosine + 23S-rRNA-2-O-methyladenosine1067 + 2 Oxidized-2Fe-2S-Ferredoxins (rxn43069)
- 2 S-Adenosyl-L-methionine + 2 Reduced-2Fe-2S-Ferredoxins + 2 Sulfurated-Sulfur-Acceptors + a-2-oxoglutarate-dehydrogenase-E2-protei <=> 2 L-Methionine + 2 H+ + 2 5'-Deoxyadenosine + 2 Oxidized-2Fe-2S-Ferredoxins + Oxo-glutarate-dehydrogenase-lipoyl + 2 Unsulfurated-Sulfur-Acceptors (rxn43697)
- H+ + NAD-P-OR-NOP + 2 Reduced-2Fe-2S-Ferredoxins <=> NADH-P-OR-NOP + 2 Oxidized-2Fe-2S-Ferredoxins (rxn44938, EC 1.18.1.7)
- 2 S-Adenosyl-L-methionine + Dethiobiotin + 2 Reduced-2Fe-2S-Ferredoxins + Sulfurated-Sulfur-Acceptors <=> 2 L-Methionine + H+ + BIOT + 2 5'-Deoxyadenosine + 2 Oxidized-2Fe-2S-Ferredoxins + Unsulfurated-Sulfur-Acceptors (rxn46205, EC 2.8.1.6)
- 2 S-Adenosyl-L-methionine + 23S-rRNA-adenine-2503 + 2 Reduced-2Fe-2S-Ferredoxins <=> S-Adenosyl-homocysteine + L-Methionine + 5'-Deoxyadenosine + 23S-rRNA-8-methyladenine2503 + 2 Oxidized-2Fe-2S-Ferredoxins (rxn46475, EC 2.1.1.224)
- 2 S-Adenosyl-L-methionine + 23S-rRNA-adenine-2503 + 2 Reduced-2Fe-2S-Ferredoxins <=> S-Adenosyl-homocysteine + L-Methionine + 5'-Deoxyadenosine + 23S-rRNA-2-methyladenine2503 + 2 Oxidized-2Fe-2S-Ferredoxins (rxn46764, EC 2.1.1.192)
- O2 + 2 H+ + Progesterone + 2 Reduced-2Fe-2S-Ferredoxins <=> H2O + 15beta-Hydroxyprogesterone + 2 Oxidized-2Fe-2S-Ferredoxins (rxn47296, EC 1.14.15.8)